N-(1-adamantyl)-1-pentylindazole-3-carboxamide
Mus musculus, Comparative Toxicogenomics Database, MeSH C000606545

Interactions in context:
- N-(1-adamantyl)-1-pentylindazole-3-carboxamide analog inhibits the reaction [3-(2-hydroxy-4-(1,1-dimethylheptyl)phenyl)-4-(3-hydroxypropyl)cyclohexanol binds to CNR1 protein] (PMID 27527584)
- N-(1-adamantyl)-1-pentylindazole-3-carboxamide inhibits the reaction [3-(2-hydroxy-4-(1,1-dimethylheptyl)phenyl)-4-(3-hydroxypropyl)cyclohexanol binds to CNR1 protein] (PMID 27527584)
- N-(1-adamantyl)-1-pentylindazole-3-carboxamide analog inhibits the reaction [3-(2-hydroxy-4-(1,1-dimethylheptyl)phenyl)-4-(3-hydroxypropyl)cyclohexanol binds to CNR2 protein] (PMID 27527584)
- N-(1-adamantyl)-1-pentylindazole-3-carboxamide inhibits the reaction [3-(2-hydroxy-4-(1,1-dimethylheptyl)phenyl)-4-(3-hydroxypropyl)cyclohexanol binds to CNR2 protein] (PMID 27527584)

Effects on cell and tissue processes:
- AM 251 inhibits the reaction [N-(1-adamantyl)-1-pentylindazole-3-carboxamide analog results in increased aggressive behavior] (PMID 27527584)
- AM 251 inhibits the reaction [N-(1-adamantyl)-1-pentylindazole-3-carboxamide results in increased aggressive behavior] (PMID 27527584)
- N-(1-adamantyl)-1-pentylindazole-3-carboxamide analog results in increased aggressive behavior (PMID 27527584)
- N-(1-adamantyl)-1-pentylindazole-3-carboxamide results in increased aggressive behavior (PMID 27527584)
- AM 251 inhibits the reaction [N-(1-adamantyl)-1-pentylindazole-3-carboxamide analog results in decreased behavioral response to pain], in Tail (PMID 27527584)
- AM 251 inhibits the reaction [N-(1-adamantyl)-1-pentylindazole-3-carboxamide results in decreased behavioral response to pain], in Tail (PMID 27527584)
- N-(1-adamantyl)-1-pentylindazole-3-carboxamide analog results in decreased behavioral response to pain, in Tail (PMID 27527584)
- N-(1-adamantyl)-1-pentylindazole-3-carboxamide results in decreased behavioral response to pain, in Tail (PMID 27527584)
- N-(1-adamantyl)-1-pentylindazole-3-carboxamide results in increased dopamine secretion, in Nucleus Accumbens, Extracellular Space (PMID 27527584)
- [N-(1-adamantyl)-1-pentylindazole-3-carboxamide results in increased dopamine secretion] which results in increased secretion of Dopamine, in Nucleus Accumbens, Extracellular Space (PMID 27527584)
- AM 251 inhibits the reaction [N-(1-adamantyl)-1-pentylindazole-3-carboxamide analog results in decreased eye blink reflex], in Cornea (PMID 27527584)
- AM 251 inhibits the reaction [N-(1-adamantyl)-1-pentylindazole-3-carboxamide results in decreased eye blink reflex], in Cornea (PMID 27527584)
- N-(1-adamantyl)-1-pentylindazole-3-carboxamide analog results in decreased eye blink reflex, in Cornea (PMID 27527584)
- N-(1-adamantyl)-1-pentylindazole-3-carboxamide results in decreased eye blink reflex, in Cornea (PMID 27527584)
- AM 251 inhibits the reaction [N-(1-adamantyl)-1-pentylindazole-3-carboxamide analog results in increased heat dissipation], in Body Regions (PMID 27527584)
- AM 251 inhibits the reaction [N-(1-adamantyl)-1-pentylindazole-3-carboxamide results in increased heat dissipation], in Body Regions (PMID 27527584)
- N-(1-adamantyl)-1-pentylindazole-3-carboxamide analog results in increased heat dissipation, in Body Regions (PMID 27527584)
- N-(1-adamantyl)-1-pentylindazole-3-carboxamide results in increased heat dissipation, in Body Regions (PMID 27527584)
- N-(1-adamantyl)-1-pentylindazole-3-carboxamide analog results in decreased locomotion involved in locomotory behavior (PMID 27527584)
- N-(1-adamantyl)-1-pentylindazole-3-carboxamide results in decreased locomotion involved in locomotory behavior (PMID 27527584)
- AM 251 inhibits the reaction [N-(1-adamantyl)-1-pentylindazole-3-carboxamide analog results in decreased sensory perception of sound] (PMID 27527584)
- AM 251 inhibits the reaction [N-(1-adamantyl)-1-pentylindazole-3-carboxamide results in decreased sensory perception of sound] (PMID 27527584)
- N-(1-adamantyl)-1-pentylindazole-3-carboxamide analog results in decreased sensory perception of sound (PMID 27527584)
- N-(1-adamantyl)-1-pentylindazole-3-carboxamide results in decreased sensory perception of sound (PMID 27527584)
- AM 251 inhibits the reaction [N-(1-adamantyl)-1-pentylindazole-3-carboxamide analog results in decreased visual behavior] (PMID 27527584)
- AM 251 inhibits the reaction [N-(1-adamantyl)-1-pentylindazole-3-carboxamide results in decreased visual behavior] (PMID 27527584)
- N-(1-adamantyl)-1-pentylindazole-3-carboxamide analog results in decreased visual behavior (PMID 27527584)
- N-(1-adamantyl)-1-pentylindazole-3-carboxamide results in decreased visual behavior (PMID 27527584)
